Organism: Homo sapiens
Source: UniProt keyword, keyword

Members (9):
- GUCY1A1, GUCY1A2, GUCY1B1, GUCY1B2, GUCY2C, GUCY2D, GUCY2F, NPR1, NPR2

Category: cGMP biosynthesis